MNXR193154: reaction in the MetaNetX namespace

Reaction: NADH + H(+) + (R)-4-((8S,9S,10R,13R,14S,17R)-10,13-dimethyl-3-oxo-2,3,6,7,8,9,10,11,12,13,14,15,16,17-tetradecahydro-1H-cyclopenta[a]phenanthren-17-yl)pentanoic acid = 22-oxocholest-4-en-3-one + NAD(+) + H2O
Mass and charge balanced.
EC numbers: 1.2.1

The same reaction in each source database:
- MetaCyc RXN-21470: 22-oxocholest-4-en-3-one + H2O + NAD+ => 3-oxochol-4-en-24-oate + NADH + 2 H+
